Rbl2 (RB transcriptional corepressor like 2)
Mus musculus, PhosphoSitePlus regulatory sites

Protein type: Transcription, coactivator/corepressor; Tumor suppressor
UniProt: Q64700

Modified sites with a known effect (5):
- K128 acetylation: SLIEFFNkMKKWEDM | domain DUF3452 | function: phosphorylation | note: enhances phosphorylation of Rb-like2 | PMID 23029429
- K130 acetylation: IEFFNKMkKWEDMAN | domain DUF3452 | function: phosphorylation | note: enhances phosphorylation of Rb-like2 | PMID 23029429
- S636 phosphorylation: DEIYIAGsPLTPRRV | function: molecular association, regulation | process: cell cycle regulation | other binding: DNA (disrupted) | PMID 36542833
- S1076 phosphorylation: IFYYFSNsPSKRLRE | process: transcription, induced | PMID 35385527
- K1079 acetylation: YFSNSPSkRLREINS | function: intracellular localization; phosphorylation | process: cell cycle regulation | note: enhances phosphorylation of Rb-like2; primes phosphorylation of itself | PMID 20676144; 23029429; 35385527
